Pathway figure: Stressing the Regulatory Role of Long Non-Coding RNA in the Cellular Stress Response during Cancer Progression and Therapy
Paper: Stressing the Regulatory Role of Long Non-Coding RNA in the Cellular Stress Response during Cancer Progression and Therapy. Yi-Zhen Wu, et al. Biomedicines. 2022 May;10(5):1212. PMC9138696, F1
Candidate Homo sapiens genes, from OCR of the figure and alias matching: XRCC4, SBF2-AS1, ZEB1, ATM, EGR1, LINP1, HNRNPK, E2F1, NBAT1, MYC, MALAT1, HOTAIR, RPA1

Caption: LncRNAs play multiple roles in DNA damage response (DDR) to address genotoxic stress. Under exogenous genotoxic agent-mediated DNA damage, lncRNAs are involved in a variety of regulatory roles of DDR and modulate cell fates. The key upstream transcription factors of each distinct lncRNA and the downstream targeted mechanisms or the related cellular processes are summarized. LncRNAs that particularly impact therapeutic susceptibility are marked. AP1 (activator protein 1), ATM (ataxia telangiectasia mutated), BORG (BMP/OP-responsive gene), DlincRNA (damage-induced long non-coding RNA), E2F1 (E2F transcription factor 1), EGR1 (early growth response protein 1), ERIC (E2F1-regulated inhibitor of cell death), HITT (HIF-1α inhibitor at translation level), hnRNP-K (heterogeneous nuclear ribonucleoprotein K), HOTAIR (HOX transcript antisense RNA), HR (homologous recombination), IL-6 (interleukin 6), LINP1 (LncRNA In non-homologous end joining pathway 1), MALAT1 (metastasis associated lung adenocarcinoma transcript 1), NBAT1 (neuroblastoma associated transcript 1), NF-κB (nuclear factor-κB), NHEJ (non-homologous end joining), PARP1 (poly (ADP-ribose) polymerase 1), Pol II (RNA polymerase II), Pvt1b (plasmacytoma variant 1b), RPA1 (replication protein A1), SBF2-AS1 (SBF2 antisense RNA 1), SPARCLE (suicidal PARP-1 cleavage enhancer), XRCC4 (X-ray repair cross complementing 4) and ZEB1 (zinc finger E-box binding homeobox 1). This figure was created with BioRender.com.
